O-2545
Danio rerio, Comparative Toxicogenomics Database, MeSH C000603032

Effects on cell and tissue processes:
- O-2545 affects embryonic liver development, in Embryo, Nonmammalian, Liver (PMID 26884397)
